Organism: Dictyostelium discoideum (Social amoeba)

Sub-pathway: geranylgeranyl diphosphate from farnesyl diphosphate and isopentenyl diphosphate
Step 1 of 1: Geranylgeranyl pyrophosphate synthase, gene ggps1, UniProt Q54BK1, EC 2.5.1.-, 2.5.1.1, 2.5.1.29, 2.5.1.10
  isopentenyl diphosphate + dimethylallyl diphosphate = (2E)-geranyl diphosphate + diphosphate [RHEA:22408]
  isopentenyl diphosphate + (2E)-geranyl diphosphate = (2E,6E)-farnesyl diphosphate + diphosphate [RHEA:19361]
  isopentenyl diphosphate + (2E,6E)-farnesyl diphosphate = (2E,6E,10E)-geranylgeranyl diphosphate + diphosphate [RHEA:17653]
  Cofactors: Mg(2+)
  Location: Cytoplasm
  Function: Catalyzes the trans-addition of the three molecules of IPP onto DMAPP to form geranylgeranyl pyrophosphate, an important precursor of carotenoids and geranylated proteins.

Pathway: geranylgeranyl diphosphate biosynthesis (isoprenoid biosynthesis) in Dictyostelium discoideum (Social amoeba).
